A lipid-related gene of Homo sapiens (LIPID MAPS Proteome Database).

EC Number: 2.7.1.158
Summary: The protein encoded by this gene is a kinase that phosphorylates position 2 of inositol-1,3,4,5,6-pentakisphosphate to form inositol-1,2,3,4,5,6-hexakisphosphate (InsP6). InsP6 has a variety of functions, including stimulation of DNA repair, endocytosis, and mRNA export. [provided by RefSeq, Nov 2010]
Biophysicochemical Properties: Kinetic parameters: KM=0.43 uM for Ins(1,3,4,5,6)P5 ; KM=21 uM for ATP ; Vmax=31 nmol/min/mg enzyme ;
Catalytic Activity: ATP + 1D-myo-inositol 1,3,4,5,6- pentakisphosphate = ADP + 1D-myo-inositol hexakisphosphate.
Function: Phosphorylates Ins(1,3,4,5,6)P5 at position 2 to form Ins(1,2,3,4,5,6)P6 (InsP6 or phytate). InsP6 is involved in many processes such as mRNA export, non-homologous end-joining, endocytosis, ion channel regulation. It also protects cells from TNF-alpha-induced apoptosis. {ECO
Similarity: Belongs to the IPK1 type 2 family.
Subcellular Location: Cytoplasm . Nucleus .
Tissue Specificity: Ubiquitously expressed, with high expression in heart, brain, testis and placenta.
BioCyc pathways: 1D-myo-inositol hexakisphosphate biosynthesis II (mammalian); inositol pyrophosphates biosynthesis
Reactome pathways: Synthesis of IPs in the nucleus; Synthesis of pyrophosphates in the cytosol
GO function: ATP binding (IEA); inositol pentakisphosphate 2-kinase activity (IDA)
GO process: inositol phosphate metabolic process (TAS); inositol phosphorylation (IDA); small molecule metabolic process (TAS)
GO component: cytosol (TAS); intracellular (IDA); nucleoplasm (TAS)
Domains: Inositol-pentakisphosphate 2-kinase

This is IPPK, inositol 1,3,4,5,6-pentakisphosphate 2-kinase (Homo sapiens).